Organism: Plasmodium falciparum 3D7
Source: Malaria Parasite Metabolic Pathways (MPMP)

Proteins in the map:
- PF3D7_0310500
- PF3D7_1239500
- PF3D7_1112600
- PF3D7_0726300: DNA mismatch repair protein PMS1, putative
- PF3D7_0803400
- PF3D7_1011700: DNA repair protein RAD23, putative
- PF3D7_0527000: DNA replication licensing factor MCM3, putative
- PF3D7_1211700: DNA replication licensing factor MCM5, putative
- PF3D7_0705400: DNA replication licensing factor MCM7
- PF3D7_1365600: DNA topoisomerase 6 subunit b, putative
- PF3D7_1006200: DNA/RNA-binding protein Alba 3
- PF3D7_1347500: DNA/RNA-binding protein Alba 4
- PF3D7_1216900: DNA-binding chaperone, putative
- PF3D7_0318200: DNA-directed RNA polymerase II subunit RPB1
- PF3D7_0110400: DNA-directed RNA polymerase II subunit RPB9, putative
- PF3D7_1463400: DNA-directed RNA polymerase III subunit RPC4, putative
- PF3D7_0303300: DNA-directed RNA polymerases I, II, and III subunit RPABC2, putative
- PF3D7_1337300: exoribonuclease, putative
- PF3D7_0408500
- PF3D7_1305000: MCL1 domain-containing protein, putative
- PF3D7_0705300
- PF3D7_1241100: polyadenylation factor subunit 2, putative
- PF3D7_1338400: sprt-like domain-containing protein, putative
- PF3D7_1201500: XPA binding protein 1, putative
- PF3D7_1123900: 13 kda ribonucleoprotein-associated protein, putative
- PF3D7_0404400: 6-cysteine protein p36
- PF3D7_0420300: AP2 domain transcription factor
- PF3D7_0730300: AP2 domain transcription factor AP2-L, putative
- PF3D7_1143100
- PF3D7_0516800: AP2 domain transcription factor AP2-O2, putative
- PF3D7_1222600: AP2 domain transcription factor AP-G
- PF3D7_1007700
- PF3D7_1302700: ATP-dependent RNA helicase dhr1, putative
- PF3D7_0810600: ATP-dependent RNA helicase dbp1, putative
- PF3D7_0827000: ATP-dependent RNA helicase DBP10, putative
- PF3D7_1241800
- PF3D7_0321600: ATP-dependent RNA helicase ddx42, putative
- PF3D7_1445900: ATP-dependent RNA helicase ddx17
- PF3D7_0903400: ATP-dependent RNA helicase ddx60, putative
- PF3D7_1239700: ATP-dependent zinc metalloprotease FTSH 1
- PF3D7_1451700: calcineurin subunit B
- PF3D7_1235300: CCR4-NOT transcription complex subunit 4, putative
- PF3D7_0507600: protein caf40, putative
- PF3D7_1236100: clustered-asparagine-rich protein
- PF3D7_0933000: cstf domain-containing protein, putative
- PF3D7_1409800: CUGBP Elav-like family member 2
- PF3D7_0932800: importin alpha re-exporter
- PF3D7_1354300: large subunit rRNA methyltransferase, putative
- PF3D7_0729500: n6-adenosine-methyltransferase mt-a70; METTL3
- PF3D7_0905100
- PF3D7_1473700: nucleoporin NUP116/NSP116, putative
- PF3D7_1146600: ooocyst rupture protein 1, putative
- PF3D7_1021900: PHAX domain-containing protein
- PF3D7_1011800: PRE-binding protein
- PF3D7_0311100
- PF3D7_0508700: pre-mRNA-processing ATP-dependent RNA helicase PRP5, putative
- PF3D7_1220100: pre-mRNA-processing factor 17, putative
- PF3D7_0308600: pre-mRNA-processing factor 19, putative
- PF3D7_1316500: pre-mRNA-processing factor 40, putative
- PF3D7_1110200: pre-mRNA-processing factor 6, putative
- PF3D7_0405400: pre-mRNA-processing-splicing factor 8, putative
- PF3D7_1030100: pre-mRNA-splicing factor ATP-dependent RNA helicase PRP22, putative
- PF3D7_0515000
- PF3D7_1246600: pre-mRNA-splicing factor CWC26, putative
- PF3D7_0717400: queuine tRNA-ribosyltransferase, putative
- PF3D7_1226500
- PF3D7_0821500: ribosomal RNA small subunit methyltransferase NEP1, putative
- PF3D7_0728600: ring zinc finger protein, putative
- PF3D7_1405700
- PF3D7_1012000: ring zinc finger protein, putative
- PF3D7_0509400
- PF3D7_0511500: RNA pseudouridylate synthase, putative
- PF3D7_0916700: RNA-binding protein musashi, putative
- PF3D7_0927600: RNA-binding protein, putative
- PF3D7_0723900
- PF3D7_1326300: RNA-binding protein, putative
- PF3D7_1330800: RNA-binding protein, putative
- PF3D7_1310700: PhIL1-interacting protein PhIP
- PF3D7_1022000: RNA-binding protein uis12, putative
- PF3D7_0319500: RNA-binding protein, putative
- PF3D7_0109700: rRNA biogenesis protein RRP36
- PF3D7_1358100: sas10 domain-containing protein, putative
- PF3D7_0207400: serine repeat antigen 7
- PF3D7_1225500: small subunit rRNA processing factor, putative
- PF3D7_1207100
- PF3D7_1460800: snRNA-activating protein complex subunit 3, putative
- PF3D7_0924700: splicing factor 3A subunit 3, putative
- PF3D7_0308900
- PF3D7_1468800
- PF3D7_1239200: transcription factor with AP2 domain(s)
- PF3D7_1014600: transcriptional coactivator ADA2
- PF3D7_1002400: transformer-2 protein homolog beta, putative
- PF3D7_1315700: tRNA (adenine(58)-N(1))-methyltransferase catalytic subunit TRM61, putative
- PF3D7_1119100: tRNA m(1)G methyltransferase, putative
- PF3D7_1136300: tudor staphylococcal nuclease
- PF3D7_0803100: U3 small nucleolar RNA-associated protein 14, putative
- PF3D7_1333600: U3 small nucleolar RNA-associated protein 4, putative
- PF3D7_1226700: U3 small nucleolar RNA-interacting protein 2, putative
- PF3D7_1003800
- PF3D7_0520300
- PF3D7_0308100: zinc finger protein, putative
- PF3D7_1008100
- PF3D7_0912100: zinc finger protein, putative
- PF3D7_0916900: zinc finger protein, putative
- PF3D7_0525000
- PF3D7_0804300: zinc finger protein, putative
- PF3D7_0317600: 40S ribosomal protein S11, putative
- PF3D7_1026800: 40S ribosomal protein S2
- PF3D7_1003500: 40S ribosomal protein S20e, putative
- PF3D7_0721600: 40S ribosomal protein S5, putative
- PF3D7_1342000: 40S ribosomal protein S6
- PF3D7_1441200: 60S ribosomal protein L1, putative
- PF3D7_0814000: 60S ribosomal protein L13-2, putative
- PF3D7_0312800: 60S ribosomal protein L26, putative
- PF3D7_0503800: 60S ribosomal protein L31
- PF3D7_0903900: 60S ribosomal protein L32
- PF3D7_1424100: 60S ribosomal protein L5, putative
- PF3D7_1323100: 60S ribosomal protein L6, putative
- PF3D7_0711000: AAA family ATPase, CDC48 subfamily
- PF3D7_1367700: alanine--tRNA ligase
- PF3D7_1451100: elongation factor 2
- PF3D7_1233000: elongation factor G
- PF3D7_1227800: elongator complex protein 3, putative
- PF3D7_0728000: eukaryotic translation initiation factor 2 subunit alpha, putative
- PF3D7_1212700: eukaryotic translation initiation factor 3 subunit A, putative
- PF3D7_0528200: eukaryotic translation initiation factor 3 subunit E, putative
- PF3D7_0716800: eukaryotic translation initiation factor 3 subunit I, putative
- PF3D7_1206700: eukaryotic translation initiation factor 5, putative
- PF3D7_1438000: eukaryotic translation initiation factor eIF2A, putative
- PF3D7_1357200: glutamate--tRNA ligase
- PF3D7_1417500: H/ACA ribonucleoprotein complex subunit 4, putative
- PF3D7_0208200
- PF3D7_1431300: large subunit GTPase 1, putative
- PF3D7_1340300
- PF3D7_0528800: nuclear GTP-binding protein, putative
- PF3D7_1118500: nucleolar protein 56, putative
- PF3D7_0704900: peptide chain release factor 2
- PF3D7_1107700: pescadillo homolog
- PF3D7_0825500: protein KRI1, putative
- PF3D7_0203700
- PF3D7_0722100: protein pelota homolog, putative
- PF3D7_1227500
- PF3D7_1368400
- PF3D7_0707900: ribosomal protein S8e, putative
- PF3D7_0208600
- PF3D7_0717700: serine--tRNA ligase, putative
- PF3D7_1123400: eukaryotic peptide chain release factor GTP-binding subunit, putative, erf3
- PF3D7_1250600: translation initiation factor eIF-2B subunit beta, putative
- PF3D7_0516600: translation initiation factor IF-2 sporozoite surface antigen MB2
- PF3D7_1243600
- PF3D7_0202400
- PF3D7_0807900: tyrosine--tRNA ligase

This is the pathway coli orth
